Metalloreductase STEAP2 (gene STEAP2, UniProt Q8NFT2, HMDBP08293, locus 7q21); also called PUMPCn, Prostate cancer-associated protein 1, Protein upregulated in metastatic prostate cancer, Six-transmembrane epithelial antigen of prostate 2, SixTransMembrane protein of prostate 1

Organism: Homo sapiens
EC: 1.16.1.-
Location: Cell membrane; Endosome membrane; Multi-pass membrane protein; Multi-pass membrane protein
General function: Involved in iron ion binding
Specific function: Metalloreductase that has the ability to reduce both Fe(3+) to Fe(2+) and Cu(2+) to Cu(1+). Uses NAD(+) as acceptor
Domains: F420_oxidored (PF03807), Ferric_reduct (PF01794)

Associated metabolites:
FAD; Heme; NAD

Gene Ontology:
Component: integral to membrane; intrinsic to membrane; membrane part; cell part
Function: cation binding; iron ion binding; electron carrier activity; fad or fadh2 binding; oxidoreductase activity; adenyl nucleotide binding; purine nucleoside binding; nucleoside binding; transition metal ion binding; catalytic activity; binding; metal ion binding; ion binding
Process: metabolic process

References:
PMID 12690205, PMID 12975309, PMID 12853948, PMID 16609065, PMID 12095985, PMID 12429817